enabled by hsd11b2 Drer
GO-CAM causal activity model. Organism: Danio rerio.

Activities:
1. 11-beta-hydroxysteroid dehydrogenase (NAD+) activity, enabled by hsd11b2 [direct assay: PMID 33387577]

Gene products: hsd11b2